MNXR197635: cyanidin 3,7-diglucoside beta-glucosidase

Reaction: D-glucose (MNXM1364061) + cyanidin 3-O-beta-D-glucoside (MNXM1371015) + H(+) (MNXM1) = cyanidin 3,7-di-O-beta-D-glucoside (MNXM1370764) + H2O (WATER)
Mass and charge balanced.
EC numbers: 3.2.1

The same reaction in each source database:
- MetaCyc RXN-14435 (cyanidin 3,7-diglucoside beta-glucosidase): cyanidin 3,7-di-O-beta-D-glucoside + H2O => cyanidin-3-O-beta-D-glucoside + D-glucopyranose + H+
